St8sia5 (Alpha-2,8-sialyltransferase 8E, Q6ZXC8), Rattus norvegicus
============================================================

Lipid metabolism enzyme curated in SwissLipids (SLP:000001441). Curated reactions: 1.

- CMP-N-acetyl-beta-neuraminate + Ganglioside GQ1c (d18:1) => CMP(2-) + H+ + Ganglioside GP1c (d18:1) [RHEA:47593]